Spirapril Metabolism Pathway
Source: PathBank, through Pathway Commons. Organism: Homo sapiens.
These relations were computed from reaction records, so a cited paper may support only one of the underlying steps.

Binary relations derived from the pathway's reactions:
- LSM-13328 is used to produce spiraprilat.

Genes (0): 
Small molecules (2): LSM-13328; spiraprilat